Target: IDUA
Organism: Homo sapiens
Identifier: P35475
Protein name: Alpha-L-iduronidase

Regulation collected from pathway and interaction resources:
- Binding partners, no direction known: MPP3 [HPRD, SPIKE; PMID 16169070]

Intercellular roles and location: extracellular, intracellular